RHEA:79855: GTP + CMP = CDP + GDP

Left side:
- GTP [GTP(4−)]: CHEBI:37565; formula C10H12N5O14P3, charge -4; SMILES Nc1nc2c(ncn2[C@@H]2O[C@H](COP(=O)([O-])OP(=O)([O-])OP(=O)([O-])[O-])[C@@H](O)[C@H]2O)c(=O)[nH]1
- CMP [cytidine 5'-monophosphate(2−)]: CHEBI:60377; formula C9H12N3O8P, charge -2; SMILES Nc1ccn([C@@H]2O[C@H](COP(=O)([O-])[O-])[C@@H](O)[C@H]2O)c(=O)n1
Right side:
- CDP [CDP(3−)]: CHEBI:58069; formula C9H12N3O11P2, charge -3; SMILES Nc1ccn([C@@H]2O[C@H](COP(=O)([O-])OP(=O)([O-])[O-])[C@@H](O)[C@H]2O)c(=O)n1
- GDP [GDP(3−)]: CHEBI:58189; formula C10H12N5O11P2, charge -3; SMILES Nc1nc2c(ncn2[C@@H]2O[C@H](COP(=O)([O-])OP(=O)([O-])[O-])[C@@H](O)[C@H]2O)c(=O)[nH]1
Reaction SMILES (left to right): NC1=NC2=C(N=CN2[C@@H]2O[C@H](COP(=O)([O-])OP(=O)([O-])OP(=O)([O-])[O-])[C@@H](O)[C@H]2O)C(=O)N1.NC1=NC(=O)N([C@@H]2O[C@H](COP(=O)([O-])[O-])[C@@H](O)[C@H]2O)C=C1>>NC1=NC(=O)N([C@@H]2O[C@H](COP(=O)([O-])OP(=O)([O-])[O-])[C@@H](O)[C@H]2O)C=C1.NC1=NC2=C(N=CN2[C@@H]2O[C@H](COP(=O)([O-])OP(=O)([O-])[O-])[C@@H](O)[C@H]2O)C(=O)N1
Status: approved, chemically balanced.
Specific form of: a ribonucleoside 5'-phosphate + GTP = a ribonucleoside 5'-diphosphate + GDP (RHEA:79887)

Enzymes curated in Swiss-Prot (7 proteins, 5 organisms):
- Homo sapiens (Human): AK4, Adenylate kinase 4, mitochondrial (P27144; experimental; PMID:19766732); AK9, Adenylate kinase 9 (Q5TCS8; experimental; PMID:23416111)
- Bos taurus (Bovine): AK4, Adenylate kinase 4, mitochondrial (Q0VCP1; by similarity)
- Mus musculus (Mouse): Ak9, Adenylate kinase 9 (G3UYQ4; by similarity); Ak4, Adenylate kinase 4, mitochondrial (Q9WUR9; by similarity)
- Pongo abelii (Sumatran orangutan) (Pongo pygmaeus abelii): AK4, Adenylate kinase 4, mitochondrial (Q5R421; by similarity)
- Rattus norvegicus (Rat): Ak4, Adenylate kinase 4, mitochondrial (Q9WUS0; by similarity)

Literature: PMID:23416111
